Relations of Homo sapiens SRSF2 in Comparative Toxicogenomics Database, through Pathway Commons
This database curates links between chemicals and genes. Its gene-to-gene pairs are inferred by rule, often only because both genes are linked to the same chemical, so the cited papers may not show a direct effect.

SRSF2 changes the state of CASP8 [PMID 21157427]; MAPT [PMID 25402454].
SRSF2 controls expression of CDKN1A [PMID 21555914]; MAPT [PMID 25402454].
SRSF2 has its expression controlled by HDAC6 [PMID 21157427, 21555914]; KAT5 [PMID 21555914]; PIK3CA [PMID 20453058].
SRSF2 has its state changed by KAT5; SRPK2 [PMID 21157427].
SRSF2 is affected by (-)-epigallocatechin 3-gallate [PMID 31195006]; 14-Deoxy-11,12-didehydroandrographolide [PMID 22101062]; 2,2',4,4'-Tetrabromodiphenyl ether [PMID 19095052]; 2,3-dimethoxynaphthalene-1,4-dione [PMID 17547211]; 3',5'-cyclic UMP; Copper [PMID 20931265]; Cuprizon [PMID 34122009]; FR900359 [PMID 37730182]; Mercury [PMID 17547211]; N-benzyloxycarbonyl-L-leucyl-L-leucyl-L-leucinal [PMID 21157427]; Silver [PMID 26014281]; Yessotoxin [PMID 30679557]; acrolein [PMID 32699268]; aflatoxin B1 [PMID 27153756]; alpha-pinene [PMID 32699268]; aristolochic acid A [PMID 33212167]; azoxystrobin [PMID 33512557]; benzene [PMID 19162166]; benzo[a]pyrene [PMID 21632981]; bexarotene [PMID 17178900]; bis(2-chloroethyl) sulfide [PMID 25102026]; bisphenol A [PMID 21786754, 26512966, 29275510, 30903817, 32156529, 34186270]; butan-2-one [PMID 33064461]; butyric acid [PMID 21555914]; cadmium atom [PMID 17547211].
SRSF2 is affected by cadmium dichloride [PMID 17547211]; caffeine [PMID 31195006, 35688186]; carbamazepine [PMID 25979313]; chloropicrin [PMID 26352163]; chromium atom [PMID 17547211]; cisplatin [PMID 21157427, 21858171]; clozapine [PMID 34122009]; cobalt dichloride [PMID 19320972]; copper(II) sulfate [PMID 19549813]; coumestrol [PMID 19167446]; curcumin [PMID 17198877]; cyclosporin A [PMID 25562108]; ethyl methanesulfonate [PMID 23649840]; formaldehyde [PMID 23649840]; haloperidol [PMID 34122009]; ivermectin [PMID 32959892]; kojic acid [PMID 16595896]; leflunomide [PMID 19751817, 28988120]; methyl methanesulfonate [PMID 23649840]; nickel atom [PMID 25583101]; nickel dichloride [PMID 17547211]; niclosamide [PMID 36318118]; ozone [PMID 32699268]; paraquat [PMID 23613995]; piroxicam [PMID 21858171].
SRSF2 is affected by potassium dichromate [PMID 17547211]; quercetin [PMID 35688186]; rotenone [PMID 29955902, 33512557]; sodium arsenite [PMID 28595984]; thapsigargin [PMID 22378314]; thiosemicarbazone [PMID 20931265]; torkinib [PMID 30679557]; tunicamycin [PMID 22378314]; urethane [PMID 28818685]; valproic acid [PMID 21427059, 25979313, 29154799]; volatile organic compound [PMID 32699268].
SRSF2 is in a complex with HDAC6; KAT5.